FRS2 (Homo sapiens): relations recorded in Comparative Toxicogenomics Database
Gene-to-gene relations here were derived automatically, often by joining two papers through a shared chemical. They need not mean that one gene acts on the other.

FRS2 has its state changed by AQP7 [PMID 11972053, 32406909]; AQP9 [PMID 11972053, 19341753, 32406909]; AS3MT [PMID 28537708, 32406909]; CTSL [PMID 23968587, 32406909]; GSTO1 [PMID 16930657, 32406909]; PNP [PMID 12928150, 19248796, 32406909]; SLCO1B1 [PMID 16479312, 32406909].
FRS2 is affected by (-)-epigallocatechin 3-gallate [PMID 22079256]; AZD4547 [PMID 26853465]; FR900359 [PMID 37730182]; N(alpha)-methyl-L-tryptophan [PMID 31054353]; Resveratrol [PMID 23557933]; Zinc deficiency [PMID 18593933]; aristolochic acid A [PMID 33212167]; arsenite(3-) [PMID 32406909]; benzo[a]pyrene [PMID 27901495]; bisphenol A [PMID 31601247]; caffeine [PMID 35688186]; carbamazepine [PMID 24752500]; coumarin [PMID 35688186]; diclofenac [PMID 24752500]; dicrotophos [PMID 28302478]; disodium selenite [PMID 18175754]; doxorubicin [PMID 29803840]; ethyl methanesulfonate [PMID 23649840]; formaldehyde [PMID 20655997, 23649840]; fulvestrant [PMID 31601247]; hexadecanoic acid [PMID 28073184]; methyl methanesulfonate [PMID 23649840]; methylarsonous acid [PMID 24625837]; methylmercury chloride [PMID 28001369]; picoxystrobin [PMID 33512557].
FRS2 is affected by potassium chromate [PMID 22079256]; quercetin [PMID 30152185, 35688186]; rotenone [PMID 33512557]; sunitinib [PMID 31533062]; thimerosal [PMID 27188386]; trichostatin A [PMID 28542535]; valproic acid [PMID 23179753, 24935251, 28001369]; vorinostat [PMID 27188386].
FRS2 is in a complex with G3BP1.